Slc25a20 (Mitochondrial carnitine/acylcarnitine carrier protein, P97521), Rattus norvegicus

Lipid metabolism enzyme curated in SwissLipids (SLP:000001592). Curated reactions: 4.

- (R)-carnitine + (R)-O-acetylcarnitine => (R)-O-acetylcarnitine + (R)-carnitine [RHEA:49909]
- (R)-carnitine + O-propanoyl-(R)-carnitine => O-propanoyl-(R)-carnitine + (R)-carnitine [RHEA:49913]
- (S)-palmitoylcarnitine + (R)-carnitine => (S)-palmitoylcarnitine + (R)-carnitine [RHEA:49917]
- (R)-carnitine + (R)-octanoylcarnitine => (R)-octanoylcarnitine + (R)-carnitine [RHEA:49921]